Phospholipid metabolism in Yersinia pseudotuberculosis serotype O:3 (strain YPIII)

Class: Lipid metabolism

Member: Phosphate acyltransferase, gene plsX (YPK_1683), UniProt B1JHI2, EC 2.3.1.274
  a fatty acyl-[ACP] + phosphate = an acyl phosphate + holo-[ACP] [RHEA:42292]
  Location: Cytoplasm
  Evidence for the pathway: by sequence model
Member: Glycerol-3-phosphate acyltransferase, gene plsY (YPK_0638), UniProt B1JM19, EC 2.3.1.275
  an acyl phosphate + sn-glycerol 3-phosphate = a 1-acyl-sn-glycero-3-phosphate + phosphate [RHEA:34075]
  Location: Cell inner membrane; Multi-pass membrane protein
  Function: Catalyzes the transfer of an acyl group from acyl-phosphate (acyl-PO(4)) to glycerol-3-phosphate (G3P) to form lysophosphatidic acid (LPA). This enzyme utilizes acyl-phosphate as fatty acyl donor, but not acyl-CoA or acyl-ACP.
  Evidence for the pathway: by sequence model
